5-methoxy-benzimidazole (cpd31576) in ModelSEED biochemistry

formula C8H8N2O, charge 0, mass 148.164; SMILES COc1ccc2[nH]cnc2c1; InChIKey ILMHAGCURJPNRZ-UHFFFAOYSA-N

Synonyms: 5-methoxybenzimidazole

MetaCyc CPD-18321

Formed in:
- S-Adenosyl-L-methionine + 1H-benzimidazol-5-ol <=> S-Adenosyl-homocysteine + H+ + 5-methoxy-benzimidazole (rxn48547, EC 2.1.1.M9)
Consumed in:
- S-Adenosyl-L-methionine + 5-methoxy-benzimidazole => S-Adenosyl-homocysteine + H+ + 5-methoxy-6-methylbenzimidazole (rxn42788, EC 2.1.1.M10)
- Nicotinate ribonucleotide + 5-methoxy-benzimidazole <=> H+ + Niacin + 5-methoxybenzimidazole ribotide phosphate (rxn44112)